EC 7.1.1.2: NADH:ubiquinone reductase (H+-translocating) (BRENDA) (part 9 of 12)

Protein in Paracoccus denitrificans: studied in [Meinhardt 1987, Cottingham 1988, Yano 1995, Takano 1996, Schuler 1999, Yano 1999, Hatefi 1985, Yagi 1990, Grivennikova 2003b, Kervinen 2006, Grivennikova 2011]
Natural substrates and products in Paracoccus denitrificans: NADH + ubiquinone -> ? (proton-translocating enzyme) [Yano 1995, Yano 1999]; NADH + ubiquinone -> ? [Hatefi 1985]
Substrates and products in Paracoccus denitrificans: NADH + ubiquinone -> NAD+ + ubiquinol [Meinhardt 1987, Cottingham 1988, Takano 1996, Schuler 1999, Hatefi 1985, Yagi 1990]; NADH + ubiquinone -> NAD+ + ubiquinol (proton-translocating enzyme) [Yano 1995, Yano 1999]; NADH + H+ + coenzyme Q1 -> NAD+ + reduced coenzyme Q1 [Grivennikova 2003b]; NADH + decylubiquinone -> NAD+ + decylubiquinol [Kervinen 2006]; NADH + hexammineruthenium-(III)-chloride -> NAD+ + ? [Kervinen 2006]; NADH + ubiquinone-1 -> NAD+ + ubiquinol-1 [Kervinen 2006]; the enzyme shows also rotenone-insensitive NADH:hexaammineruthenium III (HAR) oxidoreductase activity. The enzyme NDH-1 catalyzes a number of the NADH:artificial electron acceptor oxidoreductase activities showing particularly high turnover numbers with ferricyanide and hexaammineruthenium(III), kinetic patterns of the steady-state NADH oxidation with these two electron acceptors, overview [Grivennikova 2011]
Cofactors in Paracoccus denitrificans: NADH [Meinhardt 1987, Cottingham 1988, Yano 1995, Takano 1996, Schuler 1999, Yano 1999, Hatefi 1985, Yagi 1990, Grivennikova 2003b, Kervinen 2006, Grivennikova 2011]; FMN (enzyme contains one noncovalently bound FMN) [Yano 1995]; FMN (the enzyme complex contains one molecule of FMN) [Yano 1999]; FMN [Hatefi 1985, Yagi 1990]
Metals and ions in Paracoccus denitrificans: Iron (2 binuclear and 3 tetranuclear EPR detectable iron-sulfur clusters. Cluster N-1a is the most labile component among the five iron sulfur clusters) [Meinhardt 1987]; Iron (enzyme contains Fe-S clusters) [Meinhardt 1987]; Iron (the enzyme contains at least 5 EPR-visible iron-sulfur clusters. The NQO3 subunits contains at least two distinct iron-sulfur clusters: 1 [2Fe-2S] cluster with axial EPR signals and a [4Fe-4S] cluster with rhombic symmetry. The midpoint redox potentials of [2Fe-2S] and [4Fe-4S] clusters at pH 8.6 is -472 mV and -391 mV, respectively) [Yano 1995]; Iron (enzyme complex contains up to 8 iron-sulfur clusters, 2 * [2Fe-2S] and 6 * [4Fe-4S]) [Yano 1999]; Iron [Hatefi 1985]
Activators (+) in Paracoccus denitrificans: no stimulation of the three-subunit FP fragment of complex I or for membrane-bound NDH-1 by ATP [Grivennikova 2011]
Inhibitors (-) in Paracoccus denitrificans: rotenone [Cottingham 1988, Schuler 1999, Hatefi 1985]; bullatacin [Schuler 1999]; piercidin A [Schuler 1999]; pyridaben [Schuler 1999]; capsaicin (inhibition of enzymes involved in energy coupling site) [Yagi 1990]; ADP-ribose (competitive with NADH) [Grivennikova 2003b]; rotenone (inhibition of NADH oxidation, NAD+ reduction is not inhibited by 0.001 mM rotenone) [Grivennikova 2003b]; Triton X-100 [Grivennikova 2003b]
Ki in Paracoccus denitrificans: 0.0005 mM for rotenone (pH 8.0, 25°C, NADH oxidase reaction) [Grivennikova 2003b]; 0.01 mM for Triton X-100 (pH 8.0, 25°C, NAD+ reduction) [Grivennikova 2003b]; 0.05 mM for Triton X-100 (pH 8.0, 25°C, NADH oxidase reaction) [Grivennikova 2003b]; 0.08 mM for ADP-ribose (pH 8.0, 25°C) [Grivennikova 2003b]
KM in Paracoccus denitrificans: 0.002 mM for NADH (coupled oxidase reaction, pH 8.0, 25°C) [Grivennikova 2003b]; 0.007 mM for NADH (uncoupled oxidase reaction, pH 8.0, 25°C) [Grivennikova 2003b]; 0.02 mM for coenzyme Q1 (pH 8.0, 25°C) [Grivennikova 2003b]; 0.27 mM for NAD+ (pH 8.0, 25°C, succinate supported NAD+ reduction) [Grivennikova 2003b]
Specific activity in Paracoccus denitrificans: 0.0098 µmol/min/mg (mutant enzyme E234Q, using ubiquinone-1 as substrate) [Kervinen 2006]; 0.15 µmol/min/mg (mutant enzyme E234Q, using hexammineruthenium-(III)-chloride as substrate) [Kervinen 2006]; 0.161 µmol/min/mg (wild type enzyme, using ubiquinone-1 as substrate) [Kervinen 2006]; 0.175 µmol/min/mg (mutant enzyme E234D, using ubiquinone-1 as substrate) [Kervinen 2006]; 1.144 µmol/min/mg (wild type enzyme, using hexammineruthenium-(III)-chloride as substrate) [Kervinen 2006]; 1.34 µmol/min/mg (mutant enzyme E234D, using hexammineruthenium-(III)-chloride as substrate) [Kervinen 2006]
Function in Paracoccus denitrificans: the accessory subunits of eukaryotic complex I bear an allosteric ATP binding site [Grivennikova 2011]
Localisation in Paracoccus denitrificans: membrane [Takano 1996, Hatefi 1985, Yagi 1990]; cytoplasmic membrane [Yano 1999]; plasma membrane [Grivennikova 2011]
Variants in Paracoccus denitrificans: E234D (mutant with slightly reduced activity compared to the wild type enzyme) [Kervinen 2006]; E234Q (mutant with strongly reduced activity compared to the wild type enzyme) [Kervinen 2006]
Subunits in Paracoccus denitrificans: proton-translocating NADH-quinone oxidoreductase is composed of at least 14 dissimilar subunits, designated NQO1-14. NQO1, NQO2, NQO3, NQO9, and probably NQO6 subunits are cofactor binding subunits [Yano 1995]; the NQO6 subunits plays a key role in electron transfer by functionally coupling iron-sulfur cluster N2 to quinone [Schuler 1999]; enzyme is composed of at least 14 subunits [Yano 1999]
pH optimum in Paracoccus denitrificans: 8 (assay at) [Grivennikova 2011]
Temperature optimum in Paracoccus denitrificans: 30 °C (assay at) [Grivennikova 2011]
Oxidation stability in Paracoccus denitrificans: the tetranuclear cluster in the isolated NQO3 subunit is sensitive towards oxidants and converts into [3Fe-4S] form [Yano 1995]
Cloning in Paracoccus denitrificans: NQO3 subunit overexpressed in NQO3 [Yano 1995]; expression of the subunits NQO4, NQO5 and NQO6 in Escherichia coli [Takano 1996]
Purification in Paracoccus denitrificans: recombinant NQO3 subunit [Yano 1995]
Names used in Paracoccus denitrificans: NADH-quinone oxidoreductase [Yano 1995, Takano 1996]; NDH-1 [Takano 1996]; complex I [Grivennikova 2003b]; NADH:ubiquinone oxidoreductase [Grivennikova 2003b]; complex I (in mitochondria) [Kervinen 2006]; ND1 [Kervinen 2006]; NDH-1 (in bacteria) [Kervinen 2006]; proton-pumping NADH-ubiquinone oxidoreductase [Kervinen 2006]; NADH:HAR reductase [Grivennikova 2011]; NDH-1 (prokaryotic complex I homolog) [Grivennikova 2011]

Protein in Mycobacterium tuberculosis: studied in [Yano 2006, Fisher 2009, Miller 2010, Yano 2014]
Natural substrates and products in Mycobacterium tuberculosis: NADH + H+ + menaquinone -> NAD+ + menaquinol (the enzyme plays an essential role in maintaining a reduced ubiquinone-pool during infection (Mycobacterium tuberculosis is the causative agents of tuberculosis). The enzyme is not only essential to parasite survival in vivo but may also contribute to the severity and outcome of disease. Type II NADH:quinone oxidoreductase the membrane-bound respiratory enzyme differs from the canonical NADH:dehydrogenase (complex I), because it is not involved in the vectorial transfer of protons across membranes. Mycobacterium tuberculosis contains a branched respiratory chain terminating in a cytochrome bd (quinol) oxidase and an aa3-type cytochrome c oxidase. Both chains are fed by a menaquinol (MQH2) pool that is generated by four dehydrogenases; one succinate menaquinone oxidoreductase (SQR), one multimeric type I NADH: dehydrogenase (complex I), and two type II NADH: menaquinone oxidoreductases (ndh and ndhA). Transposon insertion knockout strategy reveals that disruption of the ndh gene is lethal) [Fisher 2009]
Substrates and products in Mycobacterium tuberculosis: does not react with NADPH or oxygen [Yano 2006]; NADH + 2-methyl-1,4-naphthoquinone -> NAD+ + 2-methyl-1,4-naphthoquinol [Yano 2006]; NADH + decylubiquinone -> NAD+ + decylubiquinol [Yano 2006]; NADH + H+ + 1,4-naphthoquinone -> NAD+ + 1,4-naphthoquinol [Yano 2006]; NADH + menaquinone -> NAD+ + menaquinol [Yano 2006]; NADH + phylloquinone -> NAD+ + phylloquinol [Yano 2006]; NADH + ubiquinone-1 -> NAD+ + ubiquinol-1 [Yano 2006]; NADH + ubiquinone-2 -> NAD+ + ubiquinol-2 [Yano 2006]; NADH + H+ + decylubiquinone -> NAD+ + decylubiquinol (the enzyme is selective for NADH) [Fisher 2009]; NADH + H+ + ubiquinone-1 -> NAD+ + ubiquinol-1 [Fisher 2009, Yano 2014]; enzyme catalyzes the transfer electrons from NADH to quinone substrates by a nonclassical, two-site pingpong kinetic mechanism whereby substrate quinones bind to a site that is distinct from the NADH-binding site. Presence of two binding sites for quinone ligands, one favoring the reduced form and the other favoring the oxidized form [Yano 2014]; NADH + H+ + menaquinone -> NAD+ + menaquinol [Yano 2014]; NADH + H+ + ubiquinone-0 -> NAD+ + ubiquinol-0 [Yano 2014]; NADH + H+ + ubiquinone-2 -> NAD+ + ubiquinol-2 [Yano 2014]
Cofactors in Mycobacterium tuberculosis: FAD [Yano 2006]; NADH [Yano 2006, Miller 2010]; NADH (the enzyme is selective for NADH) [Fisher 2009]
Inhibitors (-) in Mycobacterium tuberculosis: dodecyl-beta-D-maltoside (leads to immediate loss of activity) [Yano 2006]; Trifluoperazine (0.05 mM) [Yano 2006]; Triton X-100 (leads to immediate loss of activity) [Yano 2006]; 1-hydroxy-2-octyl-4(1H)quinolone [Fisher 2009]; 3-azido-ubiquinone-2 [Miller 2010]; 6-amino-4-(4-tert-butylphenethylamino)quinazoline [Miller 2010]; 6-azido-4-(4-iodophenethylamino)quinazoline (the compound specifically binds to the 49000 Da and ND1 subunits with a frequency of about 4:1) [Miller 2010]; bullatacin [Miller 2010]; fenpyroximate [Miller 2010]; Piericidin A [Miller 2010]; pyridabene [Miller 2010]; rotenone [Miller 2010]
IC50 in Mycobacterium tuberculosis: 0.0000045 mM for 6-amino-4-(4-tert-butylphenethylamino)quinazoline (pH and temperature not specified in the publication) [Miller 2010]
KM in Mycobacterium tuberculosis: 0.02 mM for ubiquinone-2 (pH 7.0, temperature not specified in the publication) [Yano 2014]; 0.1 mM for menaquinone (pH 7.0, temperature not specified in the publication) [Yano 2014]; 0.12 mM for NADH (cosubstrate ubiquinone-2, pH 7.0, temperature not specified in the publication) [Yano 2014]; 0.14 mM for NADH (cosubstrate ubiquinone-0, pH 7.0, temperature not specified in the publication) [Yano 2014]; 0.23 mM for NADH (cosubstrate menaquinone, pH 7.0, temperature not specified in the publication) [Yano 2014]; 0.35 mM for ubiquinone-0 (pH 7.0, temperature not specified in the publication) [Yano 2014]
kcat in Mycobacterium tuberculosis: 423 s-1 for menaquinone (pH 7.0, temperature not specified in the publication) [Yano 2014]; 480 s-1 for ubiquinone-0 (pH 7.0, temperature not specified in the publication) [Yano 2014]; 640 s-1 for ubiquinone-2 (pH 7.0, temperature not specified in the publication) [Yano 2014]
Function in Mycobacterium tuberculosis: physiological function (the NuoG subunit of the type I NADH dehydrogenase, NDH-1, is important in Mycobacterium tuberculosis-mediated inhibition of host macrophage apoptosis, the NDH-1 complex is important for NOX2 neutralization in host macrophages) [Miller 2010]
Localisation in Mycobacterium tuberculosis: membrane (the membrane-bound respiratory enzymes differs from the canonical NADH: dehydrogenase (complex I), because it is not involved in the vectorial transfer of protons across membranes) [Fisher 2009]
Molecular weight in Mycobacterium tuberculosis: 50000 Da (calculated from sequence of cDNA) [Yano 2006]
pH stability in Mycobacterium tuberculosis: 8 (NDH-2 activity increases rapidly at pH 8.0 or above) [Yano 2006]
Stability in Mycobacterium tuberculosis: not stable to repeated freeze-thaw cycles [Fisher 2009]
Storage in Mycobacterium tuberculosis: -80°C, alkaline buffer with 40% (w/v) glycerol, one month, without loss of activity [Yano 2006]; -80°C, stable for at least 6 months [Fisher 2009]
Organic solvents in Mycobacterium tuberculosis: Triton X-100 (leads to immediate loss of activity) [Yano 2006]
Cloning in Mycobacterium tuberculosis: expressed in Mycobacterium smegmatis [Yano 2006]; expression in Escherichia coli [Fisher 2009]; expression in Mycobacterium smegmatis [Yano 2014]
Purification in Mycobacterium tuberculosis: ultracentrifugation [Yano 2006]
Names used in Mycobacterium tuberculosis: NDH-2 [Yano 2006, Yano 2014]; type-II NADH-menaquinone oxidoreductase [Yano 2006]; NADH:ubiquinone oxidoreductase [Fisher 2009]; NDH [Fisher 2009]; Ndh/NdhAtype II NADH:(mena)quinone oxidoreductase [Fisher 2009]; type II NADH:quinone oxidoreductase [Fisher 2009]; NDH-1 (the NuoG subunit of the type I NADH dehydrogenase) [Miller 2010]; type I NADH dehydrogenase [Miller 2010]; type II NADH-quinone oxidoreductase [Yano 2014]

Protein in Thermus thermophilus: HB-8 [Yano 1997, Schuler 1999, Nakamaru-Ogiso 2002, Xu 1991]; studied in [Yagi 1990, Verkhovskaya 2013]; NrcN (Q70DV6), TT_C1484 (Q72HK3) [Venkatakrishnan 2013]
Natural substrates and products in Thermus thermophilus: NADH + ubiquinone -> ? (proton-translocating enzyme) [Yano 1997, Nakamaru-Ogiso 2002]; NADH + ubiquinone + 6 H+[side 1] -> NAD+ + ubiquinol + 7 H+[side 2] (electron transfer path from FMN to ubiquinone through the FeS cluster chain. Upon the oxidation of one NADH molecule 4H+ are translocated across the membrane from N-side (cytoplasm, equivalent to the mitochondrial matrix) to P-side (periplasm, equivalent to the mitochondrial intermembrane space)) [Verkhovskaya 2013]
Substrates and products in Thermus thermophilus: NADH + ubiquinone -> NAD+ + ubiquinol (proton-translocating enzyme) [Yano 1997, Nakamaru-Ogiso 2002]; NADH + ubiquinone -> NAD+ + ubiquinol [Schuler 1999, Yagi 1990, Xu 1991]; NADH + ubiquinone + 6 H+[side 1] -> NAD+ + ubiquinol + 7 H+[side 2] [Verkhovskaya 2013]; NADH + H+ + decylubiquinone -> NAD+ + decylubiquinol [Venkatakrishnan 2013]; NADH + H+ + duroquinone -> NAD+ + duroquinol [Venkatakrishnan 2013]; NADH + H+ + menadione -> NAD+ + menadiol [Venkatakrishnan 2013]; NADH + H+ + ubiquinone-1 -> NAD+ + ubiquinol-1 [Venkatakrishnan 2013]; NADH + H+ + vitamin K2 -> NAD+ + reduced vitamin K2 [Venkatakrishnan 2013]
Cofactors in Thermus thermophilus: NADH [Yano 1997, Schuler 1999, Nakamaru-Ogiso 2002, Yagi 1990, Xu 1991, Verkhovskaya 2013]; FMN [Yagi 1990]; FMN (enzyme contains noncovalently bound FMN) [Xu 1991]; FMN (noncovalently bound) [Verkhovskaya 2013]; FAD (FAD content of homologously produced NrcN is 1 mol of FAD/mol protein. FAD is not covalently bound) [Venkatakrishnan 2013]; FAD (UV-Vis spectrum shows a shoulder at 465 nm. FAD is not covalently bound) [Venkatakrishnan 2013]
Metals and ions in Thermus thermophilus: Iron (the enzyme contains at most nine putative iron-sulfur cluster binding sites, the NQO2 subunit bears a single [2Fe-2S] cluster, the NQO3 subunit contains multiple iron-sulfur clusters: one [2Fe-2S] cluster, one [4Fe-4S] cluster and possibly another [4Fe-4S] cluster) [Yano 1997]; Iron (the CXXCXXXCX27C motif in the NQO3 subunit most likely ligates the [4Fe-4S] cluster) [Nakamaru-Ogiso 2002]; Iron (the enzyme contains at least three iron-sulfur clusters) [Xu 1991]; Fe2+ (8-9 FeS clusters per enzyme molecule, 8 of which are organized as a continuous eT chain connecting FMN and a ubiquinone binding site. Thermodynamic properties of FeS clusters, overview) [Verkhovskaya 2013]
Inhibitors (-) in Thermus thermophilus: bullatacin [Schuler 1999]; piercidin A [Schuler 1999]; pyridaben [Schuler 1999]; rotenone [Schuler 1999]; capsaicin (inhibition of enzymes involved in energy coupling site) [Yagi 1990]; not inhibitory: rotenone; not inhibitory: rotenone [Venkatakrishnan 2013]
KM in Thermus thermophilus: 0.017 mM for menadione (pH 7.5, 60°C) [Venkatakrishnan 2013]; 0.024 mM for NADH (pH 7.5, 60°C) [Venkatakrishnan 2013]; 0.032 mM for menadione (pH 7.5, 60°C) [Venkatakrishnan 2013]; 0.05 mM for NADH (pH 7.5, 60°C) [Venkatakrishnan 2013]
kcat in Thermus thermophilus: 0.9 s-1 for NADH (pH 7.5, 60°C) [Venkatakrishnan 2013]; 1.1 s-1 for NADH (pH 7.5, 60°C) [Venkatakrishnan 2013]
Specific activity in Thermus thermophilus: 1.17 µmol/min/mg (60°C, pH 7.5, recombinant protein expressed in Escherichia coli, presence of FAD) [Venkatakrishnan 2013]; 1.23 µmol/min/mg (60°C, pH 7.5, recombinant protein expressed in Escherichia coli, presence of FAD) [Venkatakrishnan 2013]; 20 µmol/min/mg (60°C, pH 7.5, recombinant protein expressed in Thermus thermopilus, presence of FAD) [Venkatakrishnan 2013]
Function in Thermus thermophilus: evolution (bacterial Complex I is about half the size of the mitochondrial enzyme and is composed of only 13, in Escherichia coli, subunits representing a minimum functional version of the mitochondrial enzyme and performing the same function of coupling redox reaction to proton translocation. Prokaryotic Complex I is much more fragile than the eukaryotic mitochondrial enzyme) [Verkhovskaya 2013]; potential energy profile for the Complex I substrates and cofactors, overview [Verkhovskaya 2013]; physiological function (Complex I catalyzes two-electron NADH oxidation and ubiquinone reduction coupled to the transmembrane translocation of 3 or 4H+ from negatively charged side (N-side, cytoplasm or mitochondrial matrix) to positively charged side (P-side, periplasm or mitochondrial intermembrane space) of the membrane per 2 electrons) [Verkhovskaya 2013]; physiological function (protein NrcN functions independently of other components of the putative Nrc complex) [Venkatakrishnan 2013]
Localisation in Thermus thermophilus: mitochondrion [Yano 1997, Yagi 1990]; membrane [Yagi 1990, Verkhovskaya 2013, Venkatakrishnan 2013]
Subunits in Thermus thermophilus: the NQO6 subunits plays a key role in electron transfer by functionally coupling iron-sulfur cluster N2 to quinone [Schuler 1999]; enzyme complex is composed of approximately 10 unlike polypeptides, the NADH-binding subunit has a MW of 47000 Da determined by SDS-PAGE [Yagi 1990]; two domains, hydrophilic and hydrophobic, constitute Complex I. The hydrophilic domain of Complex I contains noncovalently bound FMN and 8-9 FeS clusters, 8 of which are organized as a continuous eT chain connecting FMN and a UQ binding site. One or two UQ-binding sites are located at the interface between the hydrophilic and membrane Complex I domains or in the membrane domain close to the interface area. The hydrophilic domain is composed of 6 or 7 core subunits and protrudes to cytoplasm or mitochondrial matrix. The substrate binding site is located in the open cleft on the surface of the protein. The conserved residues aligning this solvent-accessible cavity form an unusual Rossmann fold, which provides tight packing of the substrate, ensures the planar condensed system of the nicotinamide and the FMN isoalloxazine rings and therefore determines high affinity to NADH, substrate specificity and high rate of hydride transfer to FMN. The membrane domain of bacterial Complex I consists of 7 subunits equivalent to core subunits of mitochondrial enzyme [Verkhovskaya 2013]; x * 43000, calculated [Venkatakrishnan 2013]; x * 48000, SDS-PAGE and calculated [Venkatakrishnan 2013]
Thermal stability in Thermus thermophilus: 65 °C (3 h, Fe-S cluster remains intact) [Yano 1997]
Cloning in Thermus thermophilus: NQO2 subunit expressed in Escherichia coli [Yano 1997]; expression in Thermus thermophilus and in Eschrichia coli [Venkatakrishnan 2013]
Names used in Thermus thermophilus: NADH-quinone oxidoreductase [Yano 1997]; NDH-1 [Yano 1997]; proton-translocating NADH-quinone oxidoreductase [Yano 1997]; complex I [Verkhovskaya 2013]; NADH:ubiquinone oxidoreductase [Verkhovskaya 2013]; NDH-2A [Venkatakrishnan 2013]; NrcN [Venkatakrishnan 2013]; TT_C1484 [Venkatakrishnan 2013]

Protein in Saccharomyces cerevisiae: rotenone-insensitive enzyme [De Vries 1988, Velazquez 2001, Kitajima-Ihara 1998, Seo 1998]; studied in [Yagi 1990, Seo 2006, Gabaldon 2005]
Reaction and mechanism in Saccharomyces cerevisiae: NADH + ubiquinone + 6 H+[side 1] = NAD+ + ubiquinol + 7 H+[side 2] (ping-pong mechanism) [Velazquez 2001]
Natural substrates and products in Saccharomyces cerevisiae: NADH + ubiquinone -> ? (the enzyme catalyzes the transfer of electrons without translocation of protons across the membrane) [Velazquez 2001]
Substrates and products in Saccharomyces cerevisiae: NADH + ubiquinone -> NAD+ + ubiquinol [De Vries 1988, Velazquez 2001, Kitajima-Ihara 1998, Seo 1998, Yagi 1990, Gabaldon 2005]; NADH + ubiquinone-2 -> NAD+ + reduced ubiquinol-2 [De Vries 1988]; NADH + ubiquinone-6 -> NAD+ + ubiquinol-6 [De Vries 1988, Velazquez 2001]; NADH + oxidized 2,6-dichlorophenolindophenol -> NAD+ + reduced 2,6-dichlorophenolindophenol [Velazquez 2001]; NADH + oxidized 2,6-dichlorophenolindophenol + H+ -> NAD+ + reduced 2,6-dichlorophenolindophenol (2,6-dichlorophenol indophenol as electron acceptor) [Velazquez 2001]; 2 ferricytochrome c + NADH -> 2 ferrocytochrome c + NAD+ + H+ [Seo 2006]; NADH + oxidized 2,6-dichlorophenolindophenol + H+ -> NAD+ + reduced 2,6-dichlorophenolindophenol [Seo 2006]
Cofactors in Saccharomyces cerevisiae: FAD (contains a single molecule of FAD per subunit) [De Vries 1988]; NADH [De Vries 1988, Velazquez 2001, Kitajima-Ihara 1998, Seo 1998, Yagi 1990, Seo 2006, Gabaldon 2005]; FAD (enzyme contains FAD) [Velazquez 2001, Kitajima-Ihara 1998]
Metals and ions in Saccharomyces cerevisiae: Iron (contains 0.08 mol Fe per mol of flavin after dialysis) [De Vries 1988]
Inhibitors (-) in Saccharomyces cerevisiae: 2,6-dichlorophenolindophenol [Velazquez 2001]; AMP (dead-end inhibitor, linear competitive inhibitor of NADH, linear uncompetitive inhibitor of oxidized 2,6-dichlorophenol indophenol) [Velazquez 2001]; flavone (dead-end inhibitor; partial inhibitor displaying a hyperbolic uncompetitive inhibition with respect to oxidized 2,6-dichlorophenol indophenol) [Velazquez 2001]; reduced 2,6-dichlorophenolindophenol [Velazquez 2001]; rotenone (rotenone-insensitive enzyme) [Velazquez 2001, Kitajima-Ihara 1998, Seo 1998]; KCN [Kitajima-Ihara 1998]; NADH [Kitajima-Ihara 1998]; capsaicin (no inhibition of enzymes where the energy couling site is absent) [Yagi 1990]
Ki in Saccharomyces cerevisiae: 0.015 mM for 2,6-dichlorophenolindophenol [Velazquez 2001]; 5.5 mM for AMP (versus NADH) [Velazquez 2001]; 11.5 mM for AMP (versus oxidized 2,6-dichlorophenolindophenol) [Velazquez 2001]; 0.0083 mM for NADH [Kitajima-Ihara 1998]
KM in Saccharomyces cerevisiae: 0.031 mM for NADH (with ubiquinone-6 as acceptor) [De Vries 1988]; 0.0062 mM for oxidized 2,6-dichlorophenolindophenol [Velazquez 2001]; 0.0094 mM for NADH [Velazquez 2001]
kcat in Saccharomyces cerevisiae: 80-100 s-1 for NADH (with ubiquinone-6 as acceptor, Triton assay medium) [De Vries 1988]; 500-550 s-1 for NADH (with ubiquinone-6 as acceptor, mitochondria) [De Vries 1988]
Specific activity in Saccharomyces cerevisiae: 61.9 µmol/min/mg (reaction with ubiquinone-6) [De Vries 1988]; 1671 µmol/min/mg (reaction with ubiquinone-2) [De Vries 1988]
Localisation in Saccharomyces cerevisiae: mitochondrion [De Vries 1988, Velazquez 2001, Seo 1998, Yagi 1990, Seo 2006]; mitochondrial membrane [Kitajima-Ihara 1998]; mitochondrion (membrane) [Kitajima-Ihara 1998]; membrane [Yagi 1990]
Subunits in Saccharomyces cerevisiae: x * 53000, SDS-PAGE [De Vries 1988, Velazquez 2001]
Molecular weight in Saccharomyces cerevisiae: 53000 Da (x * 53000, SDS-PAGE) [De Vries 1988, Velazquez 2001]
pH optimum in Saccharomyces cerevisiae: 4.5-9.5 (reaction with ubiquinone-6 is almost constant between pH 4.5 and pH 9.5) [De Vries 1988]; 6.2 (reaction with ubiquinone-2) [De Vries 1988]
pH stability in Saccharomyces cerevisiae: 4.5 (activity is irreversibly destroyed below) [De Vries 1988]; 9.5 (activity is irreversibly destroyed above) [De Vries 1988]
Cloning in Saccharomyces cerevisiae: the enzyme overexpressed in Escherichia coli acts as a member of the respiratory chain in the host cell [Kitajima-Ihara 1998]; the NDI1 gene encoding the rotenone-insensitive internal NADH-quinone oxidoreductase is cotransfected into complex-I-deficient Chinese hamster CCL16-B2 cells. The enzyme is expressed functionally and catalyzes electron transfer from NADH in the matrix to ubiquinone 10 in the inner mitochonbdrial membranes [Seo 1998]
Application in Saccharomyces cerevisiae: medicine (the NDI1 gene provides a potentially useful tool for gene therapy of mitochondrial diseases caused by complex I deficiency) [Seo 1998]
Names used in Saccharomyces cerevisiae: Internal NADH dehydrogenase [Seo 2006]; Ndi1 [Seo 2006]; complex I [Gabaldon 2005]; NADH:ubiquinone oxidoreductase [Gabaldon 2005]

Protein in Plasmodium falciparum: studied in [Biagini 2006, Gabaldon 2005, Dong 2009]; Q8I302 [Yang 2017]
Substrates and products in Plasmodium falciparum: NADH + decylubiquinone -> NAD+ + decylubiquinol [Biagini 2006]; NADH + ubiquinone-1 -> NAD+ + ubiquinol-1 [Biagini 2006]; NADH + ubiquinone -> NAD+ + ubiquinol [Gabaldon 2005]; no activity with coenzyme Q4 and coenzyme QD [Dong 2009]; NADH + H+ + menadione -> NAD+ + menadiol [Dong 2009]; NADH + H+ + oxidized dichlorophenolindophenol -> NAD+ + reduced dichlorophenolindophenol [Dong 2009]; NADH + H+ + ubiquinone-0 -> NAD+ + ubiquinol-0 (prefers ubiquinol-0 as an acceptor substrate, and can also use the artificial electron acceptors, menadione and dichlorophenolindophenol) [Dong 2009]; NADH + H+ + ubiquinone-1 -> NAD+ + ubiquinol-1 [Dong 2009]; NADH + ubiquinone-1 + 5 H+[side 1] -> NAD+ + ubiquinol-1 + 4 H+[side 2] [Yang 2017]
Cofactors in Plasmodium falciparum: NADH [Biagini 2006, Gabaldon 2005]
Metals and ions in Plasmodium falciparum: Fe (signal shape and g values of cluster N4 [4Fe(G)C], are particularly sensitive to the changes of the environment around N4) [Dong 2009]
Inhibitors (-) in Plasmodium falciparum: diphenyl iodonium chloride (0.001 mM and above) [Biagini 2006]; diphenylene iodonium chloride (0.001 mM and above) [Biagini 2006]; insensitive to rotenone [Biagini 2006]; no inhibition: dibenziodolium chloride, diphenyliodonium chloride, 1-hydroxy-2-dodecyl-4(1H)quinolone, atovaquone, antimycin A, rotenone, flavone, artemisinin [Dong 2009]; 5-fluoro-3-methyl-2-(4-(4-(trifluoromethoxy)benzyl)-phenyl)quinolin-4(1H)-one (inhibitor exhibits potency against both drug-resistant strains in vitro and parasite-infected mice in vivo via a potential allosteric mechanism. Inhibitor can be used in combination with dihydroartemisinin synergistically) [Yang 2017]
IC50 in Plasmodium falciparum: 0.0000037 mM for 5-fluoro-3-methyl-2-(4-(4-(trifluoromethoxy)benzyl)-phenyl)quinolin-4(1H)-one (pH 7.0, 25°C) [Yang 2017]
KM in Plasmodium falciparum: 0.0051 mM for NADH (using decylubiquinone as substrate) [Biagini 2006]; 0.0167 mM for NADH (using ubiquinone-1 as substrate) [Biagini 2006]; 0.002 mM for ubiquinone-1 (pH 8.0, 25°C) [Dong 2009]; 0.0046 mM for oxidized dichlorophenolindophenol (pH 8.0, 25°C) [Dong 2009]; 0.104 mM for ubiquinone-0 (pH 8.0, 25°C) [Dong 2009]; 0.239 mM for menadione (pH 8.0, 25°C) [Dong 2009]; 0.0349 mM for ubiquinone-1 (pH 7.0, 25°C) [Yang 2017]
kcat in Plasmodium falciparum: 0.015 s-1 for ubiquinone-1 (pH 8.0, 25°C) [Dong 2009]; 0.032 s-1 for oxidized dichlorophenolindophenol (pH 8.0, 25°C) [Dong 2009]; 0.077 s-1 for menadione (pH 8.0, 25°C) [Dong 2009]; 0.33 s-1 for ubiquinone-0 (pH 8.0, 25°C) [Dong 2009]; 664 s-1 for ubiquinone-1 (pH 7.0, 25°C) [Yang 2017]
Localisation in Plasmodium falciparum: mitochondrion [Biagini 2006]
pH optimum in Plasmodium falciparum: 7-9 [Dong 2009]
pH range in Plasmodium falciparum: 6-10 (pH 6.0: about 50% of maximal activity, pH 10.0: about 50% of maximal activity) [Dong 2009]
Temperature optimum in Plasmodium falciparum: 25 °C (assay at) [Dong 2009]
Crystal structure in Plasmodium falciparum: crystal structures of apoprotein an in complex with NADH and inhibitor 5-fluoro-3-methyl-2-(4-(4-(trifluoromethoxy)benzyl)-phenyl)quinolin-4(1H)-one [Yang 2017]
Cloning in Plasmodium falciparum: expression of His-tagged NDH2 in Escherichia coli [Dong 2009]
Purification in Plasmodium falciparum: recombinant His-tagged pfNDH2 [Dong 2009]
Names used in Plasmodium falciparum: alternative complex I [Biagini 2006]; alternative NADH oxidoreductase [Biagini 2006]; NDH2 [Biagini 2006, Dong 2009]; type II NADH:dehydrogenase [Biagini 2006]; complex I [Gabaldon 2005]; NADH:ubiquinone oxidoreductase [Gabaldon 2005]; PfNdh2 [Dong 2009]; type II NADH dehydrogenase [Dong 2009]; PF3D7_0915000 [Yang 2017]

References:
[De Vries 1988] De Vries, S.; Grivell, L.A. Purification and characterization of a rotenone-insensitive NADH:Q6 oxidoreductase from mitochondria of Saccharomyces cerevisiae (1988), Eur. J. Biochem., 176, 377-384.
[Meinhardt 1987] Meinhardt, S.W.; Kula, T.; Yagi, T.; Lillich, T.; Ohnishi, T. EPR characterization of the iron-sulfur clusters in the NADH: ubiquinone oxidoreductase segment of the respiratory chain in Paracoccus denitrificans (1987), J. Biol. Chem., 262, 9147-9153.
[Cottingham 1988] Cottingham, I.R.; Moore, A.L. Analysis of NADH dehydrogenases from plant [mung bean (Phaseolus aureus)] mitochondrial membranes on non-denaturing polyacrylamide gels and purification of complex I by band excision (1988), Biochem. J., 254, 303-305.
[Velazquez 2001] Velazquez, I.; Pardo, J.P. Kinetic characterization of the rotenone-insensitive internal NADH:ubiquinone oxidoreductase of mitochondria from Saccharomyces cerevisiae (2001), Arch. Biochem. Biophys., 389, 7-14.
[Yano 1995] Yano, T.; Yagi, T.; Sledๆ, V.D.; Ohnishi, T. Expression and characterization of the 66-kilodalton (NQO3) ison-sulfur subunit of the proton-translocating NADH-quinone oxidoreducrase of Paracoccus denitrificans (1995), J. Biol. Chem., 270, 18264-18270.
[Takano 1996] Takano, S.; Yano, T.; Yagi, T. Structural studies of the proton-tramslocating NADH-quinone oxidoreductase (NDH-1) of Paracoccus denitrificans: identity, property, and stoichiometry of the peripheral subunits (1996), Biochemistry, 35, 9120-9127.
[Yano 1997] Yano, T.; Chu, S.S.; Sled, V.D.; Ohnishi, T.; Yagi, T. The proton-translocating NADH-quinone oxidoreductase (NDH-1) of the thermophilic bacterium Thermus thermophilus HB-8 (1997), J. Biol. Chem., 272, 4201-4211.
[Kitajima-Ihara 1998] Kitajima-Ihara, T.; Yagi, T. Rotenone-insensitive internal NADH-quinone oxidoreductase of saccharomyces cerevisiae mitochondria: the enzyme expressed in Escherichia coli acts as a member of the respiratory chain in the host cells (1998), FEBS Lett., 421, 37-40.
[Seo 1998] Seo, B.B.; Kitajima-Ihara, T.; Chan, E.K.L.; Scheffler, I.E.; Matsuno-Yagi, A.; Yagi, T. Molecular remedy of complex I defects: rotenone-insensitive internal NADH-quinone oxidoreductase of Saccharomyces cerevisiae mitochondria restores the NADH oxidase activity of complex I-deficient mammalian cells (1998), Proc. Natl. Acad. Sci. USA, 95, 9167-9171.
[Schuler 1999] Schuler, F.; Yano, T.; di Bernardo, S.; Yagi, T.; Yankovskaya, V. NADH-quinone oxidoreductase: PSST subunit couples electron transfer from iron-sulfur cluster N2 to quinone (1999), Proc. Natl. Acad. Sci. USA, 96, 4149-4153.
[Yano 1999] Yano, T.; Yagi, T. H+-Translocating NADH-quinone oxidoreductase (NDH-1) of paracoccus denitrificans. Studies on topology and stoichiometry of the peripheral subunits (1999), J. Biol. Chem., 274, 28606-18611.
[Nakamaru-Ogiso 2002] Nakamaru-Ogiso, E.; Yano, T.; Ohnishi, T.; Yagi, T. Characterization of the iron-sulfur cluster coordinated by a cysteine cluster motif (CXXCXXXCX27C) in the Nqo3 subunit in the proton-translocating NADH-quinone oxidoreductase (NDH-1) of Thermus thermophilus HB-8 (2002), J. Biol. Chem., 277, 1680-1688.
[Hatefi 1985] Hatefi, Y. The mitochondrial electron transport and oxidative phosphorylation system (1985), Annu. Rev. Biochem., 54, 1015-1069.
[Yagi 1990] Yagi, T. Inhibition by capsaicin of NADH-quinone oxidoreductase is correlated with the presence of energy-coupling site 1 in various organisms (1990), Arch. Biochem. Biophys., 281, 305-311.
[Xu 1991] Xu, X.M.; Yagi, T. Identification of the NADH-binding subunit of energy-transducing NADH-quinone oxidoreductase (NDH-1) of Thermus thermophilus (1991), Biochem. Biophys. Res. Commun., 174, 667-672.
[Grivennikova 2003b] Grivennikova, V.G.; Roth, R.; Zakharova, N.V.; Hagerhall, C.; Vinogradov, A.D. The mitochondrial and prokaryotic proton-translocating NADH:ubiquinone oxidoreductases: similarities and dissimilarities of the quinone-junction sites (2003), Biochim. Biophys. Acta, 1607, 79-90.
[Biagini 2006] Biagini, G.A.; Viriyavejakul, P.; Oneill, P.M.; Bray, P.G.; Ward, S.A. Functional characterization and target validation of alternative complex I of Plasmodium falciparum mitochondria (2006), Antimicrob. Agents Chemother., 50, 1841-1851.
[Seo 2006] Seo, B.B.; Marella, M.; Yagi, T.; Matsuno-Yagi, A. The single subunit NADH dehydrogenase reduces generation of reactive oxygen species from complex I (2006), FEBS Lett., 580, 6105-6108.
[Kervinen 2006] Kervinen, M.; Hinttala, R.; Helander, H.M.; Kurki, S.; Uusimaa, J.; Finel, M.; Majamaa, K.; Hassinen, I.E. The MELAS mutations 3946 and 3949 perturb the critical structure in a conserved loop of the ND1 subunit of mitochondrial complex I (2006), Hum. Mol. Genet., 15, 2543-2552.
[Yano 2006] Yano, T.; Li, L.S.; Weinstein, E.; Teh, J.S.; Rubin, H. Steady-state kinetics and inhibitory action of antitubercular phenothiazines on Mycobacterium tuberculosis type-II NADH-menaquinone oxidoreductase (NDH-2) (2006), J. Biol. Chem., 281, 11456-11463.
[Gabaldon 2005] Gabaldon, T.; Rainey, D.; Huynen, M.A. Tracing the evolution of a large protein complex in the eukaryotes, NADH:ubiquinone oxidoreductase (Complex I) (2005), J. Mol. Biol., 348, 857-870.
[Dong 2009] Dong, C.K.; Patel, V.; Yang, J.C.; Dvorin, J.D.; Duraisingh, M.T.; Clardy, J.; Wirth, D.F. Type II NADH dehydrogenase of the respiratory chain of Plasmodium falciparum and its inhibitors (2009), Bioorg. Med. Chem. Lett., 19, 972-975.
[Fisher 2009] Fisher, N.; Warman, A.J.; Ward, S.A.; Biagini, G.A. Type II NADH:quinone oxidoreductases of Plasmodium falciparum and Mycobacterium tuberculosis kinetic and high-throughput assays (2009), Methods Enzymol., 456, 303-320.
[Miller 2010] Miller, J.L.; Velmurugan, K.; Cowan, M.J.; Briken, V. The type I NADH dehydrogenase of Mycobacterium tuberculosis counters phagosomal NOX2 activity to inhibit TNF-alpha-mediated host cell apoptosis (2010), PLoS Pathog., 6, e1000864.
[Grivennikova 2011] Grivennikova, V.G.; Gladyshev, G.V.; Vinogradov, A.D. Allosteric nucleotide-binding site in the mitochondrial NADH:ubiquinone oxidoreductase (respiratory complex I) (2011), FEBS Lett., 585, 2212-2216.
[Verkhovskaya 2013] Verkhovskaya, M.; Bloch, D.A. Energy-converting respiratory Complex I: on the way to the molecular mechanism of the proton pump (2013), Int. J. Biochem. Cell Biol., 45, 491-511.
[Yano 2014] Yano, T.; Rahimian, M.; Aneja, K.K.; Schechter, N.M.; Rubin, H.; Scott, C.P. Mycobacterium tuberculosis type II NADH-menaquinone oxidoreductase catalyzes electron transfer through a two-site ping-pong mechanism and has two quinone-binding sites (2014), Biochemistry, 53, 1179-1190.
[Venkatakrishnan 2013] Venkatakrishnan, P.; Lencina, A.M.; Schurig-Briccio, L.A.; Gennis, R.B. Alternate pathways for NADH oxidation in Thermus thermophilus using type 2 NADH dehydrogenases (2013), Biol. Chem., 394, 667-676 .
[Yang 2017] Yang, Y.; Yu, Y.; Li, X.; Li, J.; Wu, Y.; Yu, J.; Ge, J.; Huang, Z.; Jiang, L.; Rao, Y.; Yang, M. Target elucidation by cocrystal structures of NADH-ubiquinone oxidoreductase of Plasmodium falciparum (PfNDH2) with small molecule to eliminate drug-resistant malaria (2017), J. Med. Chem., 60, 1994-2005 .